(1'S)-averantin (cpd22583) in ModelSEED biochemistry

formula C20H20O7, charge 0, mass 372.0; SMILES CCCCC[C@H](O)c1c(O)cc2c(c1O)C(=O)c1c(O)cc(O)cc1C2=O; InChIKey WGPOPPKSQRZUTP-LBPRGKRZSA-N

Synonyms: 1,3,6,8-Tetrahydroxy-[(1S)-2-hydroxyhexyl]-9,10-anthraquinone; 1,3,6,8-tetrahydroxy-[(1S)-2-hydroxyhexyl]-9,10-anthraquinone; 4,5,7-trihydroxy-6-[(1S)-1-hydroxyhexyl]-9,10-dioxo-9,10-dihydroanthracen-2-olate

KEGG C20499; MetaCyc CPD-10163; ChEBI 77899

Formed in:
- 2 H+ + hexanoyl-1,3,6,8-tetrahydroxy-anthraquinone + NADH-P-OR-NOP <=> (1'S)-averantin + NAD-P-OR-NOP (rxn25602)
- NADPH + 2 H+ + hexanoyl-1,3,6,8-tetrahydroxy-anthraquinone <=> NADP + (1'S)-averantin (rxn37421, EC 1.1.1.349)
- NADH + 2 H+ + hexanoyl-1,3,6,8-tetrahydroxy-anthraquinone <=> NAD + (1'S)-averantin (rxn37422)
Consumed in:
- NADPH + O2 + H+ + (1'S)-averantin => H2O + NADP + (1'S,5'S)-hydroxyaverantin (rxn25605, EC 1.14.13.174)
- NADPH + O2 + H+ + (1'S)-averantin => H2O + NADP + (1'S,5'R)-hydroxyaverantin (rxn25607)
- NADPH + O2 + H+ + (1'S)-averantin => H2O + NADP + (1'S,5'R)-5'-Hydroxyaverantin (rxn40151)
- O2 + Reduced flavin + (1'S)-averantin <=> H2O + H+ + Flavin + (1'S,5'R)-hydroxyaverantin (rxn45521, EC 1.14.14.116)
- O2 + Reduced flavin + (1'S)-averantin <=> H2O + H+ + Flavin + (1'S,5'S)-hydroxyaverantin (rxn46728)
- O2 + (1'S)-averantin + reduced [NADPH--hemoprotein reductase] <=> H2O + H+ + (1'S,5'S)-hydroxyaverantin + oxidized [NADPH--hemoprotein reductase] (rxn50408)
- O2 + (1'S)-averantin + reduced [NADPH--hemoprotein reductase] <=> H2O + (1'S,5'R)-hydroxyaverantin + oxidized [NADPH--hemoprotein reductase] (rxn50409)